Organism: Homo sapiens

## Subunits
DNA (cytosine-5)-methyltransferase 3B (DNMT3B, UniProt Q9UBC3), EC 2.1.1.37. Required for genome-wide de novo methylation and is essential for the establishment of DNA methylation patterns during development. DNA methylation is coordinated with methylation of histones. May preferentially methylates nucleosomal DNA within the nucleosome core region. May function as transcriptional co-repressor by associating with CBX4 and independently of DNA methylation. Seems to be involved in gene silencing (By similarity). In association with DNMT1 and via the recruitment of CTCFL/BORIS, involved in activation of BAG1 gene expression by modulating dimethylation of promoter histone H3 at H3K4 and H3K9. Isoforms 4 and 5 are probably not functional due to the deletion of two conserved methyltransferase motifs. Function as transcriptional corepressor by associating with ZHX1.
Histone deacetylase 1 (HDAC1, UniProt Q13547), EC 3.5.1.98. Responsible for the deacetylation of lysine residues on the N-terminal part of the core histones (H2A, H2B, H3 and H4). Histone deacetylation gives a tag for epigenetic repression and plays an important role in transcriptional regulation, cell cycle progression and developmental events. Histone deacetylases act via the formation of large multiprotein complexes. Deacetylates SP proteins, SP1 and SP3, and regulates their function. Component of the BRG1-RB1-HDAC1 complex, which negatively regulates the CREST-mediated transcription in resting neurons. Upon calcium stimulation, HDAC1 is released from the complex and CREBBP is recruited, which facilitates transcriptional activation. Deacetylates TSHZ3 and regulates its transcriptional repressor activity. Deacetylates 'Lys-310' in RELA and thereby inhibits the transcriptional activity of NF-kappa-B. Deacetylates NR1D2 and abrogates the effect of KAT5-mediated relieving of NR1D2 transcription repression activity. Component of a RCOR/GFI/KDM1A/HDAC complex that suppresses, via histone deacetylase (HDAC) recruitment, a number of genes implicated in multilineage blood cell development. Involved in CIART-mediated transcriptional repression of the circadian transcriptional activator: CLOCK-ARNTL/BMAL1 heterodimer. Required for the transcriptional repression of circadian target genes, such as PER1, mediated by the large PER complex or CRY1 through histone deacetylation.
Chromosome-associated kinesin KIF4A (KIF4A, UniProt O95239). Motor protein that translocates PRC1 to the plus ends of interdigitating spindle microtubules during the metaphase to anaphase transition, an essential step for the formation of an organized central spindle midzone and midbody and for successful cytokinesis. May play a role in mitotic chromosomal positioning and bipolar spindle stabilization.
Paired amphipathic helix protein Sin3a (SIN3A, UniProt Q96ST3). Acts as a transcriptional repressor. Corepressor for REST. Interacts with MXI1 to repress MYC responsive genes and antagonize MYC oncogenic activities. Also interacts with MXD1-MAX heterodimers to repress transcription by tethering SIN3A to DNA. Acts cooperatively with OGT to repress transcription in parallel with histone deacetylation. Involved in he control of the circadian rhythms. Required for the transcriptional repression of circadian target genes, such as PER1, mediated by the large PER complex through histone deacetylation.
SWI/SNF-related matrix-associated actin-dependent regulator of chromatin subfamily A member 5 (SMARCA5, UniProt O60264), EC 3.6.4.-. Helicase that possesses intrinsic ATP-dependent nucleosome-remodeling activity. Complexes containing SMARCA5 are capable of forming ordered nucleosome arrays on chromatin; this may require intact histone H4 tails. Also required for replication of pericentric heterochromatin in S-phase specifically in conjunction with BAZ1A. Probably plays a role in repression of polI dependent transcription of the rDNA locus, through the recruitment of the SIN3/HDAC1 corepressor complex to the rDNA promoter. Essential component of the WICH complex, a chromatin remodeling complex that mobilizes nucleosomes and reconfigures irregular chromatin to a regular nucleosomal array structure. The WICH complex regulates the transcription of various genes, has a role in RNA polymerase I and RNA polymerase III transcription, mediates the histone H2AX phosphorylation at 'Tyr-142', and is involved in the maintenance of chromatin structures during DNA replication processes. Essential component of the NoRC (nucleolar remodeling complex) complex, a complex that mediates silencing of a fraction of rDNA by recruiting histone-modifying enzymes and DNA methyltransferases, leading to heterochromatin formation and transcriptional silencing.
Structural maintenance of chromosomes protein 2 (SMC2, UniProt O95347). Central component of the condensin complex, a complex required for conversion of interphase chromatin into mitotic-like condense chromosomes. The condensin complex probably introduces positive supercoils into relaxed DNA in the presence of type I topoisomerases and converts nicked DNA into positive knotted forms in the presence of type II topoisomerases.
Structural maintenance of chromosomes protein 4 (SMC4, UniProt Q9NTJ3). Central component of the condensin complex, a complex required for conversion of interphase chromatin into mitotic-like condense chromosomes. The condensin complex probably introduces positive supercoils into relaxed DNA in the presence of type I topoisomerases and converts nicked DNA into positive knotted forms in the presence of type II topoisomerases.

Enzyme or complex: DNMT3B complex